Pyruvate kinase 1 (PYK1, YAL038W, UniProt P00549); also called PK 1

Organism: Saccharomyces cerevisiae S288C
EC: 2.7.1.40
General function: Involved in magnesium ion binding
Specific function: ATP + pyruvate = ADP + phosphoenolpyruvate

Reactions:
Adenosine triphosphate + Pyruvic acid <=> ADP + Phosphoenolpyruvic acid
Phosphoenolpyruvic acid + hydron + ADP => Pyruvic acid + Adenosine triphosphate

Pathways:
Glycolysis I (PW002386); Pyruvate metabolism (PW002447); Glycolysis / Gluconeogenesis (ec00010); Purine metabolism (ec00230); Pyruvate metabolism (ec00620)

Metabolites:
Adenosine triphosphate; Pyruvic acid; Phosphoenolpyruvic acid; hydron; ADP

Gene Ontology:
Function: catalytic activity; transferase activity; alkali metal ion binding; transferase activity, transferring phosphorus-containing groups; potassium ion binding; pyruvate kinase activity; binding; ion binding; cation binding; metal ion binding; kinase activity; magnesium ion binding
Process: glucose catabolic process; glycolysis; metabolic process; small molecule metabolic process; alcohol metabolic process; monosaccharide metabolic process; hexose metabolic process; glucose metabolic process

References:
PMID 2653861, PMID 6185493, PMID 16879422, PMID 7731988, PMID 17322287, PMID 14562106, PMID 15665377, PMID 17330950, PMID 17287358, PMID 17563356, PMID 18407956, PMID 9519410